Relations of Homo sapiens NT5C1A in Comparative Toxicogenomics Database, through Pathway Commons
Pathway Commons computed the links between genes from records about chemicals. Many just mean that two genes share a chemical or a treatment in the cited papers.

NT5C1A is affected by CGP 52608 [PMID 28238834]; Resveratrol [PMID 23557933]; S-(1,2-dichlorovinyl)-L-cysteine [PMID 35811015]; aflatoxin B1 [PMID 30157460]; benzo[a]pyrene [PMID 27901495]; benzo[e]pyrene [PMID 30157460]; copper(II) sulfate [PMID 19549813]; lipopolysaccharide [PMID 35811015]; methapyrilene [PMID 30157460].
NT5C1A is in a complex with RORA.